EVL (Enah/Vasp-like)
Signalling relations curated in SPIKE. Organism: Homo sapiens.

Upstream: MYC inhibits (-) EVL by transcription regulation. MYC putative target genes [Zeller 2006, PMID 17093053]
Interacts with: HCK (Y2H) [PMID 17145710]; RAD51 [PMID 19725871]; APBB1 (IP) [PMID 16713569]; SPTAN1 (IP) [PMID 15656790]; SRC (IP) [PMID 16189514]; FYN (IP) [PMID 16713569]; FYB1 [PMID 10747096]; PFN2 (IP) [PMID 16189514]